GSDMA: innate immunity interactions
Curated in InnateDB. Organism: Homo sapiens.

- SUZ12 interacts with GSDMA (physical association). anti bait coimmunoprecipitation, epithelial cell, prostate gland, PMID 24457600; affinity chromatography technology, PMID 24457600